A lipid-related gene of Arabidopsis thaliana (LIPID MAPS Proteome Database).

EC Number: 2.5.1.-
Summary: Encodes a protein with geranylgeranyl pyrophosphate synthase activity involved in isoprenoid biosynthesis. The enzyme appears to be targeted to the chloroplast in epidermal cells and guard cells of leaves, and in etioplasts in roots.
Catalytic Activity: (2E,6E)-farnesyl diphosphate + isopentenyl diphosphate = diphosphate + geranylgeranyl diphosphate.
Catalytic Activity: Dimethylallyl diphosphate + isopentenyl diphosphate = diphosphate + geranyl diphosphate.
Catalytic Activity: Geranyl diphosphate + isopentenyl diphosphate = diphosphate + (2E,6E)-farnesyl diphosphate.
Cofactor: Name=Mg(2+); Xref=ChEBI:CHEBI:18420; Evidence={ECO:0000250}; Note=Binds 3 Mg(2+) ions per subunit. {ECO:0000250};
Function: Heterodimeric geranyl(geranyl)-diphosphate (GPP) synthase large subunit. In vitro, the large subunit catalyzes mainly the trans-addition of the three molecules of IPP onto DMAPP to form geranylgeranyl pyrophosphate while the small subunit alone is inactive. Upon association of the two subunits, the product profile changes and the production of gerany-diphosphate is strongly increased. {ECO:0000269 PubMed:19482937}.
Pathway: Isoprenoid biosynthesis; farnesyl diphosphate biosynthesis; farnesyl diphosphate from geranyl diphosphate and isopentenyl diphosphate: step 1/1.
Pathway: Isoprenoid biosynthesis; geranyl diphosphate biosynthesis; geranyl diphosphate from dimethylallyl diphosphate and isopentenyl diphosphate: step 1/1.
Pathway: Isoprenoid biosynthesis; geranylgeranyl diphosphate biosynthesis; geranylgeranyl diphosphate from farnesyl diphosphate and isopentenyl diphosphate: step 1/1.
Similarity: Belongs to the FPP/GGPP synthase family. {ECO:0000305}.
Subcellular Location: Plastid, chloroplast {ECO:0000269 PubMed:10759500}.
Subunit: Monomer. Part of a heterodimeric geranyl(geranyl)diphosphate synthase. Interacts with GGR. {ECO:0000269 PubMed:19482937}.
Tissue Specificity: Expressed ubiquitously. {ECO:0000269 PubMed:10759500}.
KEGG pathways: Biosynthesis of secondary metabolites; Metabolic pathways; Terpenoid backbone biosynthesis
GO function: dimethylallyltranstransferase activity (IDA); farnesyltranstransferase activity (IDA); geranyltranstransferase activity (IEA); metal ion binding (IEA)
GO process: carotenoid biosynthetic process (IEA); farnesyl diphosphate biosynthetic process (IEA); geranyl diphosphate biosynthetic process (IEA); geranylgeranyl diphosphate biosynthetic process (IEA); isoprenoid biosynthetic process (TAS)
GO component: chloroplast (IDA); etioplast (IDA)
Domains: Isoprenoid synthase domain; Polyprenyl synthetase; Polyprenyl synthetase-related

The entry described above is GGPS1, geranylgeranyl pyrophosphate synthase 1 (Arabidopsis thaliana).